1-O-alkyl-2-acyl-sn-glycero-3-phosphate (cpd40360) in ModelSEED biochemistry

formula C4H5O7PR2, charge -2; SMILES *OC[C@H](COP(=O)([O-])[O-])OC(*)=O

ChEBI 73332

Formed in:
- 1-O-alkyl-sn-glycero-3-phosphate + an acyl-CoA <=> CoA + 1-O-alkyl-2-acyl-sn-glycero-3-phosphate (rxn50489)
- ATP + 1-O-alkyl-2-acyl-sn-glycerol <=> ADP + H+ + 1-O-alkyl-2-acyl-sn-glycero-3-phosphate (rxn51849)
Consumed in:
- H2O + 1-O-alkyl-2-acyl-sn-glycero-3-phosphate <=> Phosphate + 1-O-alkyl-2-acyl-sn-glycerol (rxn50490)
- H2O + 1-O-alkyl-2-acyl-sn-glycero-3-phosphate <=> Carboxylic acid + 1-O-alkyl-sn-glycero-3-phosphate (rxn51987)